Caption: Following activation of BK receptors by their respective agonists, a cascade of pathways is activated, targeting the mitochondria, the smooth endoplasmic reticulum, the nucleus and the BBB leading to various responses of the cells, such as apoptosis, neurodegeneration, cytoskeletal reorganization, BBB leakage, survival and proliferation. Uncontrolled B2R GPCR-signaling disrupts the integrity of the BBB increasing BBB permeability as well as increased apoptosis and subsequent neurodegeneration post-mitochondrial overload, the outcome also observed via the JNK/c-Jun pathway. Cytoskeletal reorganization is mediated via CaMKII and cdc42. In contrast, inhibition of cAMP common to both B1R and B2R, promotes anti-inflammation and neuroprotection. B1R-induced decreased apoptosis is mediated via activation of the ERK1/2 (mainly ERK1) and PI3K-Akt pathways. BK: bradykinin; BBB: blood-brain barrier; B1R: kinin 1 receptor; B2R: kinin 1 receptor; GPCR: G protein-coupled receptor.
Paper: Implication of the Kallikrein-Kinin System in Neurological Disorders: Quest for Potential Biomarkers and Mechanisms. Amaly Nokkari, et al. Prog Neurobiol. 2018 Jun-Aug;165-167:26-50. PMC6026079, F3
Pathway figure: Implication of the Kallikrein-Kinin System in Neurological Disorders: Quest for Potential Biomarkers and Mechanisms
